A biosynthetic gene cluster
Organism: Streptomyces sp. N50 (NCBI taxon 3081765)
Biosynthetic class: PKS, Type I
Locus: CP137550, positions 266792-379291. Evidence linking the locus to the compound: Homology-based prediction [doi:10.1186/s12934-024-02641-5]; Correlation of genomic and metabolomic data [doi:10.1186/s12934-024-02641-5]
Annotation: completeness unknown, quality questionable.

References: doi:10.1186/s12934-024-02641-5

This cluster makes 15-deoxynaphthomycin (derivative 1), 15-deoxynaphthomycin (derivative 2), 15-deoxynaphthomycin (derivative 3), 15-deoxynaphthomycin (derivative 4) and 2 more (MIBiG BGC0003296).

Compounds
- 15-deoxynaphthomycin (derivative 1): C39H44ClNO8, 689.2755 Da; SMILES CC1=CC2=C(C(C(Cl)=C(NC(/C=C\C=C/C=C/C(C)C(CC(/C(C)=C/CC/C=C/C(C)C(C(C)/C=C(C3=O)\C)O)=O)O)=O)C2=O)=O)C3=C1O; bioactivity: Cytotoxicity; structure evidence: NMR [doi:10.1186/s12934-024-02641-5]; Mass spectrometry [doi:10.1186/s12934-024-02641-5]
- 15-deoxynaphthomycin (derivative 2): C44H52N2O11S, 816.3292 Da; SMILES CC1=CC2=C(C(C(SCC(NC(C)=O)C(O)=O)=C(NC(/C=C\C=C/C=C/C(C)C(CC(/C(C)=C/CC/C=C/C(C)C(C(C)/C=C(C3=O)\C)O)=O)O)=O)C2=O)=O)C3=C1O; structure evidence: NMR [doi:10.1186/s12934-024-02641-5]; Mass spectrometry [doi:10.1186/s12934-024-02641-5]
- 15-deoxynaphthomycin (derivative 3): C56H73N3O20S, 1143.4508 Da; SMILES CC(NC(C(NC1C(C(C(OC1OC2C(C(C(C(C2O)O)O)O)O)CO)O)O)=O)CSC3=C(NC(/C=C\C=C/C=C/C(C)C(CC(/C(C)=C/CC/C=C/C(C)C(C(C)/C=C(C4=O)\C)O)=O)O)=O)C(C5=C(C3=O)C4=C(O)C(C)=C5)=O)=O; structure evidence: NMR [doi:10.1186/s12934-024-02641-5]; Mass spectrometry [doi:10.1186/s12934-024-02641-5]
- 15-deoxynaphthomycin (derivative 4): C46H56N2O11S, 844.3605 Da; SMILES CC1=CC2=C(C3=C1O)C(C(SCCNC(C(C)(C(O)=O)C)=O)=C(C2=O)NC(/C=C\C=C/C=C/C(C(O)CC(/C(C)=C/CC/C=C/C(C(O)C(/C=C(C)/C3=O)C)C)=O)C)=O)=O; structure evidence: NMR [doi:10.1186/s12934-024-02641-5]; Mass spectrometry [doi:10.1186/s12934-024-02641-5]
- 15-deoxynaphthomycin (derivative 5): C45H56N2O9S, 800.3707 Da; SMILES CC1=CC2=C(C3=C1O)C(C(SCCNC(C(C)C)=O)=C(C2=O)NC(/C=C\C=C/C=C/C(C(O)CC(/C(C)=C/CC/C=C/C(C(O)C(/C=C(C)/C3=O)C)C)=O)C)=O)=O; bioactivity: Cytotoxicity; structure evidence: NMR [doi:10.1186/s12934-024-02641-5]; Mass spectrometry [doi:10.1186/s12934-024-02641-5]
- 15-deoxynaphthomycin (derivative 6): C80H93N3O16S, 1383.6277 Da; SMILES CC1=CC2=C(C3=C1O)C(C(SCCNC(C(C(C4=C5O)=C6C=C5C)=O)=C(C6=O)NC(/C=C\C=C/C=C/C(C(O)CC(/C(C)=C/CC/C=C/C(C(O)C(/C=C(C)/C4=O)C)C)=O)C)=O)=C(C2=O)NC(/C=C\C=C/C=C/C(C(O)CC(/C(C)=C/CC/C=C/C(C(O)C(/C=C(C)/C3=O)C)C)=O)C)=O)=O; bioactivity: Cytotoxicity; structure evidence: Mass spectrometry [doi:10.1186/s12934-024-02641-5]